Equation: 4-hydroxy-2-oxoheptanedioate = succinate semialdehyde + pyruvate
Participants:
- 4-hydroxy-2-oxoheptanedioate: CHEBI:73036; formula C7H8O6, charge -2; SMILES O=C([O-])CCC(O)CC(=O)C(=O)[O-]
- succinate semialdehyde [4-oxobutanoate]: CHEBI:57706; formula C4H5O3, charge -1; SMILES O=CCCC(=O)[O-]
- pyruvate: CHEBI:15361; formula C3H3O3, charge -1; SMILES CC(=O)C(=O)[O-]
Reaction SMILES (left to right): O=C([O-])CCC(O)CC(=O)C(=O)[O-]>>O=CCCC(=O)[O-].CC(=O)C(=O)[O-]
Status: approved, chemically balanced.

Enzymes curated in Swiss-Prot (26 proteins, 26 organisms):
- Escherichia coli: hpcH (Q47098)
- Escherichia coli (strain ATCC 8739 / DSM 1576 / NBRC 3972 / NCIMB 8545 / WDCM 00012 / Crooks): hpcH (B1IS70; by sequence model)
- Escherichia coli (strain SE11): hpcH (B6I2N1; by sequence model)
- Escherichia coli O9:H4 (strain HS): hpcH (A8A876; by sequence model)
- Klebsiella pneumoniae subsp. pneumoniae (strain ATCC 700721 / MGH 78578): hpcH (A6THU5; by sequence model)
- Klebsiella variicola (strain 342) (Klebsiella pneumoniae): hpcH (B5Y2D2; by sequence model)
- Salmonella agona (strain SL483): hpcH (B5F1Y9; by sequence model)
- Salmonella arizonae (strain ATCC BAA-731 / CDC346-86 / RSK2980): hpcH (A9MH59; by sequence model)
- Salmonella choleraesuis (strain SC-B67): hpcH (Q57QP9; by sequence model)
- Salmonella dublin: hpcH (Q9RPV0; by sequence model)
- Salmonella dublin (strain CT_02021853): hpcH (B5FR34; by sequence model)
- Salmonella enteritidis PT4 (strain P125109): hpcH (B5R043; by sequence model)
- Salmonella gallinarum (strain 287/91 / NCTC 13346): hpcH (B5R6F7; by sequence model)
- Salmonella heidelberg (strain SL476): hpcH (B4TEM9; by sequence model)
- Salmonella newport (strain SL254): hpcH (B4T2T9; by sequence model)
- Salmonella paratyphi A (strain AKU_12601): hpcH (B5BBH8; by sequence model)
- Salmonella paratyphi A (strain ATCC 9150 / SARB42): hpcH (Q5PG96; by sequence model)
- Salmonella paratyphi B (strain ATCC BAA-1250 / SPB7): hpcH (A9N6T0; by sequence model)
- Salmonella paratyphi C (strain RKS4594): hpcH (C0Q8A0; by sequence model)
- Salmonella schwarzengrund (strain CVM19633): hpcH (B4TSL7; by sequence model)
- Salmonella typhi: hpcH (Q8Z7P9; by sequence model)
- Salmonella typhimurium (strain LT2 / SGSC1412 / ATCC 700720): hpcH (Q8ZQ47; by sequence model)
- Shigella boydii serotype 18 (strain CDC 3083-94 / BS512): hpcH (B2TZN1; by sequence model)
- Shigella boydii serotype 4 (strain Sb227): hpcH (Q31SY8; by sequence model)
- Shigella flexneri: hpcH (Q83P19; by sequence model)
- Shigella sonnei (strain Ss046): hpcH (Q3YU43; by sequence model)

Literature: PMID:15996099, PMID:20364820

Enzyme classification: EC 4.1.2.52, 4-hydroxy-2-oxoheptanedioate aldolase
Gene Ontology function: GO:0043863 4-hydroxy-2-ketopimelate aldolase activity
Cross-references: MetaCyc 4-HYDROXY-2-KETOPIMELATE-LYSIS-RXN; KEGG R01647
Rhea entry RHEA:25788.
